ATP(4-)
Type: small molecule
Organism: Homo sapiens
Identifier: ChEBI:30616

Curated causal relations that act on it:
- AACS (Acetoacetyl-CoA synthetase) down-regulates the quantity of ATP(4-) (small molecule) by chemical modification.
  Evidence (PMID 37356666; Homo sapiens): Acetoacetyl-CoA synthetase (AACS) is the key enzyme in the anabolic utilization of ketone bodies (KBs) for denovo lipid synthesis, a process that bypasses citrate and ATP citrate lyase. Acetoacetyl-CoA (AcAc-CoA) synthetase (AACS) (AcAc-CoA ligase, Enzyme Commission no.: 6.2.1.16) is a cytosolic lipogenic enzyme found in many tissues involved in lipid synthesis (1, 2, 3, 4, 5, 6, 7, 8, 9, 10, 11). It catalyzes the coupling of acetoacetate (AcAc), one of the ketone bodies (KBs), to CoA in the reaction shown below to produce cytosolic AcAc-CoA.